CAF130 (SGD:S000003366)
Organism: Saccharomyces cerevisiae S288C
Type: Gene Ontology causal activity model

Annotated activities:
- CAF130 has no recorded molecular function [GO_REF:0000015]
- CAF130 acts in positive regulation of transcription elongation by RNA polymerase II [PMID 21406554]
Other statements:
- CAF130 (located in cytosol) [PMID 26928762]
- CAF130 (part of CCR4-NOT core complex) [PMID 11733989]